EC 1.19.1.1: flavodoxin--NADP(+) reductase

Reaction catalysed:
- reduced [flavodoxin] + NADP(+) = oxidized [flavodoxin] + NADPH + 2 H(+)
Other names: FPR
Comments:
- This activity occurs in some prokaryotes and algae that possess flavodoxin, and provides low-potential electrons for a variety of reactions such as nitrogen fixation, sulfur assimilation and amino acid biosynthesis.
- In photosynthetic organisms it is involved in the photosynthetic electron transport chain.
- The enzyme also catalyzes EC 1.18.1.2.
Class: Oxidoreductases (EC 1.-.-.-) > Acting on reduced flavodoxin as donor (EC 1.19.-.-) > With NAD(+) or NADP(+) as acceptor (EC 1.19.1.-)
Rhea reactions: reduced [flavodoxin] + NADP(+) = oxidized [flavodoxin] + NADPH + 2 H(+) (RHEA:50756)
Cofactors recorded on its proteins: FAD (6)

Swiss-Prot proteins (6 in 6 organisms):
- Buchnera aphidicola subsp. Acyrthosiphon pisum (strain APS) (Acyrthosiphon pisum symbiotic bacterium): fpr (P57641)
- Buchnera aphidicola subsp. Baizongia pistaciae (strain Bp): fpr (Q89A28)
- Buchnera aphidicola subsp. Schizaphis graminum (strain Sg): fpr (Q9Z615)
- Escherichia coli (strain K12): fpr (P28861)
- Rhodobacter capsulatus (Rhodopseudomonas capsulata): fpr (Q9L6V3)
- Shigella flexneri: fpr (P28901)
